Sphingosine-1-phosphate hinders the osteogenic differentiation of dental pulp stem cells in association with AKT signaling pathways
Sphingosine-1-phosphate hinders the osteogenic differentiation of dental pulp stem cells in association with AKT signaling pathways. Bongkun Choi, et al. Int J Oral Sci. 2022;14:21. PMC9033766, F6

Diagram of the suggested mechanism by which S1P controls the osteogenesis of DPSC under inflammatory conditions. TNF-α induces the production of S1P in both DPSCs and macrophages. The S1P/S1P receptor signaling pathway in DPSCs reduces AKT activity and downregulates the genes related to osteogenesis, leading to an inhibition of osteogenic differentiation

Possible Homo sapiens genes, matched automatically to the figure's text: RUNX2, COL1A1, TNF
Possible Mus musculus genes, matched automatically to the figure's text: alp, Runx2, Col1a1, Tnf
